A biochemical reaction

## Equation
Acceptor + NADH + H+ <=> Reduced acceptor + NAD+

The reaction described above: NADH:acceptor oxidoreductase
KEGG reaction R00281

## Enzymes
* 1.6.99.6 Transferred to (EC 1.6.5.11)
* 1.6.2.2 cytochrome-b5 reductase (EC 1.6.99.3)
